Organism: Cellvibrio japonicus Ueda107
Source: RegPrecise 3
Regulator type: Transcription factor
Regulation mode: repressor
Size: 13 genes in 7 operons
Method: comparative genomics reconstruction; positions are relative to the first gene's start codon

Regulated operons:
- hex. Site: CTGGACAACGTTGTCAGT at -81 (score 5.2). Genes: hex (CJA_0287): Beta-hexosaminidase (EC 3.2.1.52).
- cbp. Site: AAAGGCAACGTTGTCATT at -139 (score 5.6). Genes: cbp (CJA_2191): chitin-binding protein A.
- omp_nag-trpX. Sites: GTTGACAACGTTGTCCGT at -121 (score 5.5); ATCGACAACGTTGTCTTA at -85 (score 4.9). Genes: omp_nag (CJA_1157): N-acetylglucosamine-regulated TonB-dependent outer membrane receptor; trpX (CJA_1159): Tryptophan halogenase.
- omp_nag. Site: ATTGACAGCGCTGTCATT at -213 (score 6). Genes: omp_nag (CJA_3072): N-acetylglucosamine-regulated TonB-dependent outer membrane receptor.
- omp_nag-trpX. Site: ATTGACAGCGCTGTCACA at -223 (score 5.2). Genes: omp_nag (CJA_1069): N-acetylglucosamine-regulated TonB-dependent outer membrane receptor; trpX (CJA_1070): Tryptophan halogenase.
- nagK-nagP-nagX-nagA-nagB. Site: TTTGACAACGTTGTCTCG at -252 (score 5). Genes: nagK (CJA_1160): N-acetylglucosamine kinase of eukaryotic type (EC 2.7.1.59); nagP (CJA_1161): N-acetylglucosamine transporter, NagP; nagX (CJA_1162): N-acetylglucosamine related transporter, NagX; nagA (CJA_1163): N-acetylglucosamine-6-phosphate deacetylase (EC 3.5.1.25); nagB (CJA_1164): glucosamine-6-phosphate isomerase.
- chiD. Site: TTTGACAACGTTGTCTCT at -350 (score 5.2). Genes: chiD (CJA_0988): Chitodextrinase (EC 3.2.1.14).

Regulon: NagR regulon
Biological process: N-acetylglucosamine utilization
Effector: N-acetylglucosamine
Regulator family: LacI
Regulator locus tag: CJA_1165
Regulog: NagR - Oceanospirillales/Alteromonadales
